Role of Nicotinamide Adenine Dinucleotide and Related Precursors as Therapeutic Targets for Age-Related Degenerative Diseases: Rationale, Biochemistry, Pharmacokinetics, and Outcomes
Role of Nicotinamide Adenine Dinucleotide and Related Precursors as Therapeutic Targets for Age-Related Degenerative Diseases: Rationale, Biochemistry, Pharmacokinetics, and Outcomes. Nady Braidy, et al. Antioxid Redox Signal. 2019 Jan 10;30(2):251-294. PMC6277084, F2

The NAD+ metabolome. l-TRYP, NA, NAM, NMN, NR, and NAR can be used as precursors for NAD+synthesis. (A) l-TRYP is catabolized to N-formylkynurenine (N-f-KYN) by IDO or TDO. (B) N-f-KYN is catabolized by arylformidase to form KYN. (C) KATs catabolize KYN to form KA. (D) Kynurenine 3-hydroxylase uses KYN as a substrate to form 3-HK. (E) Kynureninase then forms 3-HAA, which is converted to 2-amino-3-carboxymuconate semialdehyde (not shown) by (F) 3-HAAO. (G) This product is then converted to picolinic acid by picolinic acid carboxylase. (H) Alternatively, the semialdehyde undergoes spontaneous condensation and rearrangement to form QUIN, which forms NAMN by (I) QPRT. (U) NAMN undergoes adenylylation by NMNAT1-3 to form NAAD, which forms NAD+ by (M) glutamine-dependent NAD+ synthetases. NA is used by the Preiss–Handler pathway. (L) NAMN is formed by NAPRT following addition of 5-phosphoribose group from PRPP to NA. (P) NAMPT forms NMN by addition of phosphoribose moiety to NAM. (U) NMN is then converted to NAD+via the catalytic activity of NMNAT1-3. (N) NAM is also produced as a by-product of NAD-dependent enzymes, for example, PARPs, sirtuins, and CD38. (O) NAM can also be converted to NA by bacterial nicotinamidases. (J) NR is phosphorylated to form NMN by NRK1/NRK2, which is then subsequently converted to NAD+ by NMNAT1-3. (J) NAR can also be used to form NAMN by NRK1/NRK2 or (K) NA by purine nucleoside phosphorylase. (Q) NAM is methylated NNMT to MeNAM and modulates the efficiency of NAD-dependent biological processes. (T) NAD+ can be reduced to form NADH. (R) NAD+ can also undergo phosphorylation to NADP+(S) and then further reduction to NADPH. 3-HAA, 3-hydroxyanthranilic acid; 3-HAAO, 3-hydroxyanthranilic acid oxygenase; KA, kynurenic acid; KATs, kynurenine aminotransferases; KYN, kynurenine; l-TRYP, l-tryptophan; MeNAM, N-methylnicotinamide; NA, nicotinic acid; NAAD, nicotinic acid adenine dinucleotide; NAM, nicotinamide; NAMN, nicotinic acid mononucleotide; NAMPT, nicotinamide phosphoribosyltransferase; NAPRT, nicotinic acid phosphoribosyltransferase; NAR, nicotinic acid riboside; NMN, nicotinamide mononucleotide; NMNAT, nicotinamide mononucleotide adenylyltransferase; NNMT, nicotinamide N-methyltransferase; NR, nicotinamide riboside; NRK, nicotinamide riboside kinase; PRPP, 5-phosphoribosyl-1-pyrophosphate; QPRT, quinolinic acid phosphoribosyltransferase; TDO, tryptophan 2,3-dioxygenase.
